# Solute carrier family 22 member 1 (SLC22A1, UniProt O15245)

Organism: Homo sapiens

## Transport
Lamivudine: Extracellular Space => Cytoplasm; transporter in Cell Membrane
O-Desmethyltramadol: Extracellular Space <=> Cytoplasm; transporter in Cell Membrane
Imatinib: Extracellular Space => Cytoplasm (Active); transporter in Cell Membrane

## Function
Translocates a broad array of organic cations with various structures and molecular weights including the model compounds 1-methyl-4-phenylpyridinium (MPP), tetraethylammonium (TEA), N-1-methylnicotinamide (NMN), 4-(4-(dimethylamino)styryl)- N-methylpyridinium (ASP), the endogenous compounds choline, guanidine, histamine, epinephrine, adrenaline, noradrenaline and dopamine, and the drugs quinine, and metformin. The transport of organic cations is inhibited by a broad array of compounds like tetramethylammonium (TMA), cocaine, lidocaine, NMDA receptor antagonists, atropine, prazosin, cimetidine, TEA and NMN, guanidine, cimetidine, choline, procainamide, quinine, tetrabutylammonium, and tetrapentylammonium. Translocates organic cations in an electrogenic and pH-independent manner. Translocates organic cations across the plasma membrane in both directions. Transports the polyamines spermine and spermidine. Transports pramipexole across the basolateral membrane of the proximal tubular epithelial cells. The choline transport is activated by MMTS. Regulated by various intracellular signaling pathways including inhibition by protein kinase A activation, and endogenously activation by the calmodulin complex, the calmodulin- dependent kinase II and LCK tyrosine kinase